Reaction: NAD+ + D-threo-Isocitrate <-> NADH + CO2 + 2-Oxoglutarate (SABIO-RK)

Bos taurus: isocitrate dehydrogenase (NAD+) (EC 1.1.1.41), IDH3A (P41563), IDH3B (O77784), IDH3G (Q58CP0). Source: ACTIVATION AND INHIBITION OF DPN-LINKED ISOCITRATE DEHYDROGENASE OF HEART BY CERTAIN NUCLEOTIDES (PMID 14087354).
  NAD+ + D-threo-Isocitrate => 2-Oxoglutarate + NADH + CO2; tissue heart; cofactor Mn2+; rate law Michaelis-Menten; pH 6.5, 25 °C; concentration(unknown compound) 0.00733 mg/ml, concentration(Mn2+) 0.00133 M, concentration(NAD+) 0.00033 M, Km(D-threo-Isocitrate) 0.00036 M
  NAD+ + D-threo-Isocitrate => NADH + 2-Oxoglutarate + CO2; tissue heart; cofactor Mn2+; rate law Michaelis-Menten; pH 7.2, 25 °C; concentration(Mn2+) 0.00133 M, concentration(NAD+) 0.00033 M, concentration(unknown compound) 0.00833 mg/ml, Km(D-threo-Isocitrate) 0.0015 M
  D-threo-Isocitrate + NAD+ => CO2 + 2-Oxoglutarate + NADH; tissue heart; activated by ADP; cofactor Mn2+; rate law Michaelis-Menten; pH 6.5, 25 °C; Km(D-threo-Isocitrate) 0.0001 M, concentration(NAD+) 0.00033 M, concentration(unknown compound) 0.00733 mg/ml, concentration(Mn2+) 0.00133 M, concentration(ADP) 0.00067 M
  NAD+ + D-threo-Isocitrate => 2-Oxoglutarate + NADH + CO2; tissue heart; activated by ADP; cofactor Mn2+; rate law Michaelis-Menten; pH 7.2, 25 °C; Km(D-threo-Isocitrate) 0.00014 M, concentration(NAD+) 0.00033 M, concentration(unknown compound) 0.00833 mg/ml, concentration(Mn2+) 0.00133 M, concentration(ADP) 0.00067 M
  NAD+ + D-threo-Isocitrate => NADH + CO2 + 2-Oxoglutarate; tissue heart; cofactor Mn2+; rate law Michaelis-Menten; pH 7.2, 25 °C; Km(NAD+) 0.0008 M, concentration(D-threo-Isocitrate) 0.00533 M, concentration(Mn2+) 0.00133 M
  NAD+ + D-threo-Isocitrate => CO2 + 2-Oxoglutarate + NADH; tissue heart; cofactor Mn2+; rate law Competitive product inhibition; pH 7.2, 25 °C; concentration(D-threo-Isocitrate) 0.00533 M, Km(NAD+) 7.8e-05 M, concentration(Mn2+) 0.00133 M, Ki(NADH) 3.9e-05 M
  D-threo-Isocitrate + NAD+ => 2-Oxoglutarate + NADH + CO2; tissue heart; inhibited by ATP; cofactor Mn2+; rate law Competitive inhibition; pH 7.2, 25 °C; IC50(ATP) 0.00035 M, concentration(D-threo-Isocitrate) 0.00533 M, concentration(Mn2+) 0.00133 M, Ki(ATP) 0.00015 M
  D-threo-Isocitrate + NAD+ => 2-Oxoglutarate + CO2 + NADH; tissue heart; inhibited by ADPribose; cofactor Mn2+; rate law Competitive inhibition; pH 7.2, 25 °C; concentration(Mn2+) 0.00133 M, concentration(D-threo-Isocitrate) 0.00533 M, IC50(ADPribose) 0.00014 M, Ki(ADPribose) 6.1e-05 M
  D-threo-Isocitrate + NAD+ => 2-Oxoglutarate + CO2 + NADH; tissue heart; inhibited by IDP; cofactor Mn2+; concentration(Mn2+) 0.00133 M, concentration(NAD+) 0.00033 M, concentration(D-threo-Isocitrate) 0.00533 M, IC50(IDP) 0.003 M
  NAD+ + D-threo-Isocitrate => 2-Oxoglutarate + NADH + CO2; tissue heart; inhibited by GDP; cofactor Mn2+; IC50(GDP) 0.003 M, concentration(Mn2+) 0.00133 M, concentration(D-threo-Isocitrate) 0.00533 M, concentration(NAD+) 0.00033 M
  D-threo-Isocitrate + NAD+ => NADH + CO2 + 2-Oxoglutarate; tissue heart; inhibited by ITP; cofactor Mn2+; concentration(Mn2+) 0.00133 M, concentration(D-threo-Isocitrate) 0.00533 M, IC50(ITP) 0.0017 M, concentration(NAD+) 0.00033 M
  NAD+ + D-threo-Isocitrate => CO2 + NADH + 2-Oxoglutarate; tissue heart; inhibited by UTP; cofactor Mn2+; concentration(Mn2+) 0.00133 M, IC50(UTP) 0.0017 M, concentration(D-threo-Isocitrate) 0.00533 M, concentration(NAD+) 0.00033 M
  NAD+ + D-threo-Isocitrate => NADH + CO2 + 2-Oxoglutarate; tissue heart; inhibited by Adenosine 2'-phosphate; cofactor Mn2+; concentration(D-threo-Isocitrate) 0.00533 M, IC50(2''-AMP) 0.015 M, concentration(Mn2+) 0.00133 M, concentration(NAD+) 0.00033 M
  NAD+ + D-threo-Isocitrate => CO2 + NADH + 2-Oxoglutarate; tissue heart; inhibited by Adenosine 3'-phosphate; cofactor Mn2+; IC50(3''-AMP) 0.015 M, concentration(NAD+) 0.00033 M, concentration(D-threo-Isocitrate) 0.00533 M, concentration(Mn2+) 0.00133 M
  NAD+ + D-threo-Isocitrate => 2-Oxoglutarate + NADH + CO2; tissue heart; inhibited by AMP; cofactor Mn2+; concentration(NAD+) 0.00033 M, IC50(5''-AMP) 0.015 M, concentration(Mn2+) 0.00133 M, concentration(D-threo-Isocitrate) 0.00533 M
  NAD+ + D-threo-Isocitrate => 2-Oxoglutarate + CO2 + NADH; tissue heart; inhibited by NADPH; cofactor Mn2+; rate law Competitive product inhibition; pH 7.2, 25 °C; concentration(NADPH) 3.3e-05 M, Ki(NADH) 7.6e-06 M, concentration(D-threo-Isocitrate) 0.00533 M, concentration(Mn2+) 0.00133 M
Rattus norvegicus: isocitrate dehydrogenase (NAD+) (EC 1.1.1.41).
  D-threo-Isocitrate + NAD+ => NADH + CO2 + 2-Oxoglutarate; rate law Hill Cooperativity; pH 7, 30 °C; concentration(Mn2+) 0 to 0.001 M, concentration(D-threo-Isocitrate) 0.0001 M, Km(Mn2+) 0.00015 M, concentration(NAD+) 0.002 M, concentration(ADP) 0.001 M
  NAD+ + D-threo-Isocitrate => CO2 + NADH + 2-Oxoglutarate; rate law Hill Cooperativity; pH 7, 30 °C; concentration(NAD+) 0.002 M, concentration(D-threo-Isocitrate) 0.0001 M, concentration(Mg2+) 0 to 0.002 M, Km(Mg2+) 0.0004 M, concentration(ADP) 0.001 M
  NAD+ + D-threo-Isocitrate => CO2 + NADH + 2-Oxoglutarate; rate law Hill Cooperativity; pH 7, 30 °C; concentration(NAD+) 0.002 M, concentration(D-threo-Isocitrate) 0.0001 M, concentration(EGTA) 0.005 M, concentration(Mg2+) 0 to 0.002 M, concentration(ADP) 0.001 M, Km(Mg2+) 1e-05 M
  NAD+ + D-threo-Isocitrate => NADH + CO2 + 2-Oxoglutarate; rate law Hill Cooperativity; pH 7, 30 °C; concentration(ADP) 0.001 M, Km(Mg2+) 0.0002 M, concentration(NAD+) 0.002 M, concentration(D-threo-Isocitrate) 0.0001 M, concentration(EGTA) 0.005 M, concentration(Mg2+) 0 to 0.002 M, concentration(Ca2+) 2.6e-05 to 3.5e-05 M
  NAD+ + D-threo-Isocitrate => NADH + CO2 + 2-Oxoglutarate; rate law Hill Cooperativity; pH 7, 30 °C; Km(NAD+) 0.0001 M, concentration(ADP) 0.001 M
  D-threo-Isocitrate + NAD+ => NADH + CO2 + 2-Oxoglutarate; rate law Hill Cooperativity; pH 7, 30 °C; concentration(EGTA) 0.005 M, concentration(Mg2+) 0.001 M, concentration(D-threo-Isocitrate) 0 to 0.0012 M, concentration(NAD+) 0.002 M, Hill coefficient(D-threo-Isocitrate) 2.7 ± 0.32, Km(D-threo-Isocitrate) 0.00028 ± 1.3e-05 M, Vmax 9.7e-07 ± 3.9e-08 mol s^-1 g^-1
  NAD+ + D-threo-Isocitrate => CO2 + 2-Oxoglutarate + NADH; rate law Hill Cooperativity; pH 7, 30 °C; Hill coefficient(D-threo-Isocitrate) 2.4 ± 0.34, concentration(D-threo-Isocitrate) 0 to 0.0012 M, concentration(Mg2+) 0.001 M, Km(D-threo-Isocitrate) 0.000352 ± 2.6e-05 M, concentration(NAD+) 0.002 M, concentration(Ca2+) 2.9e-05 to 3.3e-05 M, concentration(EGTA) 0.005 M, Vmax 9.55e-07 ± 5e-08 mol s^-1 g^-1
  NAD+ + D-threo-Isocitrate => 2-Oxoglutarate + NADH + CO2; rate law Hill Cooperativity; pH 7, 30 °C; concentration(D-threo-Isocitrate) 0 to 0.0012 M, Km(D-threo-Isocitrate) 0.000227 ± 1.7e-05 M, concentration(Mg2+) 0.001 M, concentration(ADP) 0.001 M, Hill coefficient(D-threo-Isocitrate) 2.7 ± 0.5, concentration(EGTA) 0.005 M, concentration(NAD+) 0.002 M, Vmax 1e-06 ± 5.9e-08 mol s^-1 g^-1
  D-threo-Isocitrate + NAD+ => NADH + 2-Oxoglutarate + CO2; rate law Hill Cooperativity; pH 7, 30 °C; concentration(EGTA) 0.005 M, Hill coefficient(D-threo-Isocitrate) 3.3 ± 0.44, Km(D-threo-Isocitrate) 5.3e-05 ± 2.2e-06 M, concentration(ADP) 0.001 M, Vmax 1.04e-06 ± 2.35e-08 mol s^-1 g^-1, concentration(D-threo-Isocitrate) 0 to 0.0012 M, concentration(Ca2+) 2.5e-05 to 2.8e-05 M, concentration(NAD+) 0.002 M, concentration(Mg2+) 0.001 M
  NAD+ + D-threo-Isocitrate => 2-Oxoglutarate + CO2 + NADH; rate law Hill Cooperativity; pH 7, 30 °C; Km(Ca2+) 1.19e-06 to 1.39e-06 M, concentration(ADP) 0.001 M, concentration(D-threo-Isocitrate) 0.0001 M, concentration(Mg2+) 0.001 M, concentration(EGTA) 0.005 M, concentration(NAD+) 0.002 M
  D-threo-Isocitrate + NAD+ => NADH + CO2 + 2-Oxoglutarate; rate law Hill Cooperativity; pH 7, 30 °C; concentration(D-threo-Isocitrate) 0.0001 M, concentration(EGTA) 0.005 M, concentration(Mg2+) 0.001 M, Km(Strontium) 3.06e-06 ± 3.3e-07 M, concentration(ADP) 0.001 M, concentration(NAD+) 0.002 M
  D-threo-Isocitrate + NAD+ => CO2 + NADH + 2-Oxoglutarate; rate law Hill Cooperativity; pH 7, 30 °C; concentration(Mg2+) 0.001 M, concentration(EGTA) 0.005 M, concentration(D-threo-Isocitrate) 0.0001 M, concentration(NAD+) 0.002 M, concentration(ADP) 0.001 M, Km(Ca2+) 1.67e-06 ± 3.2e-07 M
  NAD+ + D-threo-Isocitrate => CO2 + NADH + 2-Oxoglutarate; rate law Hill Cooperativity; pH 7, 30 °C; Km(Ca2+) 1.02e-06 ± 1.3e-07 M, concentration(EGTA) 0.005 M, concentration(D-threo-Isocitrate) 0.0001 M, concentration(Mg2+) 0.001 M, concentration(NAD+) 0.002 M, concentration(ADP) 0.001 M